UDP-N-acetyl-D-glucosamine + G00028 <=> UDP + G00029
KEGG reaction R05915

Equation
UDP-N-acetyl-D-glucosamine + G00028 <=> UDP + G00029

Pathways
- Mucin type O-glycan biosynthesis (map00512)
- Metabolic pathways (map01100)

Modules
- O-glycan biosynthesis, mucin type core (M00056)

Enzymes
- acetylgalactosaminyl-O-glycosyl-glycoprotein beta-1,6-N-acetylglucosaminyltransferase (EC 2.4.1.148)

Orthologs
- N-acetylglucosaminyltransferase 3, mucin type (GCNT3, K09662): human GCNT3

Comment
- Same as: R03514

Cross-references
- RHEA: 56195
